Pathway figure: Sensing infection and tissue damage
Paper: Sensing infection and tissue damage. Caetano Reis e Sousa. EMBO Mol Med. 2017 Mar;9(3):285-288. PMC5331196, Figure 1
Automatic matches of the figure's words to Homo sapiens gene names (unchecked): STAT1, STAT2, IRF9, MAVS, IRF3

Caption: (A, B) Different viruses possess or generate RNAs that can be detected by RIG‐I and/or MDA5. These sensors transduce signals via the mitochondria‐associated MAVS protein that oligomerises and activates TBK‐1 and IKKα, IKKβ and IKKε to phosphorylate IRF transcription factor family members (e.g. IRF3 as depicted), as well as IκB to release NF‐κB family transcription factors p60 and p65. These transcription factors co‐ordinately induce expression of type I and type III IFN and other genes. IFNs are secreted and type I IFNs (IFNα/β) act in autocrine or paracrine manner via the type I IFN receptor (IFNAR) and STAT1/STA2/IRF9 signalling to induce expression of ISGs, the products of which restrict virus infection. P, phosphate group.
